# FRAT1
Type: protein
Organism: Homo sapiens
Identifier: Q92837
Protein name: Proto-oncogene FRAT1

Curated causal relations that act on it:
- DVL3 (Segment polarity protein dishevelled homolog DVL-3) up-regulates FRAT1 by binding.
  Evidence (PMID 12556519; Homo sapiens, HeLa cell, kidney): These results indicate that cki epsilon-dependent phosphorylation of dvl enhances the formation of a complex of dvl-1 with frat-1 and that this complex leads to the activation of the wnt signaling pathway.
- GSK3B (Glycogen synthase kinase-3 beta) down-regulates the activity of FRAT1 by phosphorylation at Ser188 (RLQQRRGsQPETRTG).
  Evidence (PMID 16982607; Homo sapiens, HEK-293T cell): Protein kinase A (PKA) was found to phosphorylate Ser188 in vitro as well as in intact cells. Importantly, activation of endogenous cAMP-coupled beta-adrenergic receptors with norepinephrine stimulated the phosphorylation of FRAT1 at Ser188. GSK-3 was also able to phosphorylate FRAT1 at Ser188 and other residues in vitro or when overexpressed in intact cells. Phosphorylation of Ser188 by PKA inhibited the ability of FRAT1 to activate beta-catenin-dependent transcription.
- PKA (protein family: PRKACA, PRKACG, PRKACB) down-regulates the activity of FRAT1 by phosphorylation at Ser188 (RLQQRRGsQPETRTG).
  Evidence (PMID 16982607; Homo sapiens, HEK-293T cell): Protein kinase A (PKA) was found to phosphorylate Ser188 in vitro as well as in intact cells. Importantly, activation of endogenous cAMP-coupled beta-adrenergic receptors with norepinephrine stimulated the phosphorylation of FRAT1 at Ser188. GSK-3 was also able to phosphorylate FRAT1 at Ser188 and other residues in vitro or when overexpressed in intact cells. Phosphorylation of Ser188 by PKA inhibited the ability of FRAT1 to activate beta-catenin-dependent transcription.
- PRKACA (cAMP-dependent protein kinase catalytic subunit alpha) down-regulates FRAT1 by phosphorylation at Ser188 (RLQQRRGsQPETRTG).
  Evidence (PMID 16982607; Homo sapiens): Phosphorylation of ser188 by pka inhibited the ability of frat1 to activate beta-catenin-dependent transcription.